NRP1 (Homo sapiens): relations recorded in Comparative Toxicogenomics Database
This database curates links between chemicals and genes. Its gene-to-gene pairs are inferred by rule, often only because both genes are linked to the same chemical, so the cited papers may not show a direct effect.

NRP1 has its expression controlled by FGF2; INS [PMID 28628672]; NOG [PMID 27188386].
NRP1 is affected by (-)-demecolcine [PMID 23649840]; 17alpha-ethynylestradiol [PMID 18936297]; 17beta-estradiol [PMID 14664709, 20660070, 31646340, 35192832]; 2,2',4,4'-Tetrabromodiphenyl ether [PMID 19095052]; 2,3,7,8-tetrachlorodibenzodioxine [PMID 20106945, 21632981, 22298810, 32109520, 34747641]; 2,4,6-tribromophenol [PMID 31675489]; 2,4-dibromophenyl 2,4,6-tribromophenyl ether [PMID 31675489]; 2-palmitoylglycerol [PMID 37199045]; 3,3',5,5'-tetrabromobisphenol A [PMID 31675489]; 3-Nitrobenzanthrone [PMID 34036453]; 3-isobutyl-1-methyl-7H-xanthine [PMID 28628672]; 4,4'-sulfonyldiphenol [PMID 25912373]; 5-aza-2'-deoxycytidine [PMID 17064661, 21095227]; 8-Br-cAMP [PMID 22079614]; Arsenic [PMID 32525701]; BKM120 [PMID 36139627]; CGP 52608 [PMID 28238834]; Copper [PMID 20971185, 24690739]; Manganese [PMID 17175027]; N(alpha)-methyl-L-tryptophan [PMID 31054353]; N-acetylsphingosine; Rosiglitazone [PMID 17639046]; U0126 [PMID 16289960]; aflatoxin B1 [PMID 19770486, 20106945, 27153756]; all-trans-retinoic acid [PMID 21934132, 23724009, 33167477].
NRP1 is affected by aristolochic acid A [PMID 33212167]; arsenite(3-) [PMID 23974009, 31646340, 33053406]; belinostat [PMID 26272509, 27188386]; benzo[a]pyrene [PMID 19770486, 20064835, 20106945, 21632981, 21871943, 34015484]; benzo[a]pyrene diol epoxide I [PMID 19150397, 20382639]; bicalutamide [PMID 15638997]; bisphenol A [PMID 20170705, 25181051, 28628672, 30816183, 31601247, 31675489]; butanal [PMID 26079696]; cadmium atom [PMID 31646340, 35301059]; calcitriol [PMID 16002434]; cisplatin [PMID 21858171]; cobalt dichloride [PMID 19320972, 19376846, 24386269]; cyclosporin A [PMID 20106945, 21632981, 27989131]; depsipeptide [PMID 17064661]; dexamethasone [PMID 28628672]; dicrotophos [PMID 28302478]; disulfiram [PMID 24690739]; dorsomorphin [PMID 27188386]; doxorubicin [PMID 29803840]; entinostat [PMID 26272509, 27188386]; enzacamene [PMID 30597193]; ethanol [PMID 20621659]; flame retardant [PMID 27219277]; fulvestrant [PMID 31646340]; genistein [PMID 16399490].
NRP1 is affected by indometacin [PMID 28628672]; ivermectin [PMID 32959892]; leflunomide [PMID 24136188, 28988120]; manganese(II) chloride [PMID 17175027]; melphalan [PMID 22363485]; mercury dibromide [PMID 26272509, 27188386]; methotrexate [PMID 21678067]; oxaliplatin [PMID 18790786]; paclitaxel [PMID 19682730]; panobinostat [PMID 26272509, 27188386]; paracetamol [PMID 19784758, 21420995, 29067470, 33387578]; phenylmercury acetate [PMID 26272509, 27188386]; piroxicam [PMID 21858171]; progesterone [PMID 20660070]; quercetin [PMID 21632981, 30152185]; rotenone [PMID 29955902]; sarin [PMID 19522546]; sodium dichromate [PMID 17685462]; sotorasib [PMID 36139627]; sphingosine 1-phosphate [PMID 15741222]; succimer [PMID 26378955]; sunitinib [PMID 31533062]; temozolomide [PMID 31758290]; thalidomide; trametinib [PMID 36139627].
NRP1 is affected by trichostatin A [PMID 16330548, 24935251, 26272509, 27188386, 28542535]; triclosan [PMID 30510588]; troglitazone [PMID 19140230, 25572481]; urethane [PMID 28818685]; valproic acid [PMID 24383497, 26272509, 27188386, 28001369, 29154799, 37207908].
NRP1 is in a complex with RORA.